zinc metalloproteinase
KEGG ortholog K19351
Symbol: mpl
EC: 3.4.24.-

Functional classification:
- KEGG Orthology (KO) > Brite Hierarchies > Protein families: metabolism > Peptidases and inhibitors
- Peptidases and inhibitors > Metallo peptidases > Family M4: thermolysin family

Cross-references:
- COG: COG3227

References:
- Domann E et al. Molecular cloning, sequencing, and identification of a metalloprotease gene from Listeria monocytogenes that is species specific and physically linked to the listeriolysin gene. Infect Immun 59:65-72 (1991) PMID:1898903
